SIRT6
Organism: Homo sapiens

Complexes listed under this subunit:
1. SIRT6 x6 [PDB; PDB:8ak6, PDB:8cnm, PDB:8ake, PDB:8akg, PDB:8ak8, PDB:6xvg, PDB:8bl1, PDB:3pkj]